References for The Gramicidin A (Gramicidin A) Channel Family (TC 1.D.1)

Andersen, O.S., R.E. Koeppe, 2nd, and B. Roux. (2005). Gramicidin channels. IEEE Trans Nanobioscience 4: 10-20.
Anglin, T.C., J. Liu, and J.C. Conboy. (2007). Facile lipid flip-flop in a phospholipid bilayer induced by gramicidin A measured by sum-frequency vibrational spectroscopy. Biophys. J. 92: L1-13.
Ashrafuzzaman, M., O.S. Andersen, and R.N. McElhaney. (2008). The antimicrobial peptide gramicidin S permeabilizes phospholipid bilayer membranes without forming discrete ion channels. Biochim. Biophys. Acta. 1778: 2814-2822.
Burkhart, B.M., N. Li, D.A. Langs, W.A. Pangborn and W.L. Duax (1998). The conducting form of gramicidin A is a right-handed double-stranded double helix. Proc. Natl. Acad. Sci. USA 95: 12950—12955.
David JM., Owens TA., Inge LJ., Bremner RM. and Rajasekaran AK. (2014). Gramicidin A blocks tumor growth and angiogenesis through inhibition of hypoxia-inducible factor in renal cell carcinoma. Mol Cancer Ther. 13(4):788-99.
Doktorova, M., F.A. Heberle, D. Marquardt, R. Rusinova, R.L. Sanford, T.A. Peyear, J. Katsaras, G.W. Feigenson, H. Weinstein, and O.S. Andersen. (2019). Gramicidin Increases Lipid Flip-Flop in Symmetric and Asymmetric Lipid Vesicles. Biophys. J. [Epub: Ahead of Print]
Efimova, S.S., A.A. Zakharova, and O.S. Ostroumova. (2020). Alkaloids Modulate the Functioning of Ion Channels Produced by Antimicrobial Agents via an Influence on the Lipid Host. Front Cell Dev Biol 8: 537.
Gurnev, P.A. and E.M. Nestorovich. (2014). Channel-forming bacterial toxins in biosensing and macromolecule delivery. Toxins (Basel) 6: 2483-2540.
Haoyang, W.W., Q. Xiao, Z. Ye, Y. Fu, D.W. Zhang, J. Li, L. Xiao, Z.T. Li, and J.L. Hou. (2021). Gramicidin A-based unimolecular channel: cancer cell-targeting behavior and ion transport-induced apoptosis. Chem Commun (Camb) 57: 1097-1100.
Kelkar, D.A. and A. Chattopadhyay. (2007). The gramicidin ion channel: a model membrane protein. Biochim. Biophys. Acta. 1768: 2011-2025.
Kondrashov, O.V., T.R. Galimzyanov, R.J. Molotkovsky, O.V. Batishchev, and S.A. Akimov. (2020). Membrane-Mediated Lateral Interactions Regulate the Lifetime of Gramicidin Channels. Membranes (Basel) 10:.
Kumar, N. and N. Madhavan. (2023). Small molecule-derived pH-gated ion transporters. Org Biomol Chem. [Epub: Ahead of Print]
McKay, M.J., F. Afrose, R.E. Koeppe, 2nd, and D.V. Greathouse. (2018). Helix formation and stability in membranes. Biochim. Biophys. Acta. Biomembr 1860: 2108-2117.
Ngo, V., H. Li, A.D. MacKerell, Jr, T.W. Allen, B. Roux, and S. Noskov. (2021). Polarization Effects in Water-Mediated Selective Cation Transport across a Narrow Transmembrane Channel. J Chem Theory Comput 17: 1726-1741.
Pérez-Pérez, M., A. Fuertes, and J. Montenegro. (2025). Synthetic peptide scaffolds as ion channels and molecular carriers. Curr Opin Chem Biol 84: 102563.
Takada, Y., H. Itoh, A. Paudel, S. Panthee, H. Hamamoto, K. Sekimizu, and M. Inoue. (2020). Discovery of gramicidin A analogues with altered activities by multidimensional screening of a one-bead-one-compound library. Nat Commun 11: 4935.
Wallace, B.A. (2000). Common structural features in gramicidin and other ion channels. Bioessays 22: 227-234.
Xue, Y.W., H. Itoh, S. Dan, and M. Inoue. (2022). Gramicidin A accumulates in mitochondria, reduces ATP levels, induces mitophagy, and inhibits cancer cell growth. Chem Sci 13: 7482-7491.
Yuan, X., J. Shen, and H. Zeng. (2024). Artificial transmembrane potassium transporters: designs, functions, mechanisms and applications. Chem Commun (Camb) 60: 482-500.